Reaction: NADH + S-(3-Oxobutyl)-CoA = 3-Hydroxybutyl-CoA + NAD(+)
Not balanced or not checked.
Compounds:
- NADH (MNXM10; chebi:57945), C21H27N7O14P2, charge -2, SMILES NC(=O)C1=CN([C@@H]2O[C@H](COP(=O)([O-])OP(=O)([O-])OC[C@H]3O[C@@H](N4C=NC5=C4N=CN=C5N)[C@H](O)[C@@H]3O)[C@@H](O)[C@H]2O)C=CC1
- S-(3-Oxobutyl)-CoA (MNXM165120; sabiorkM:24581), C25H42N7O17P3S, charge 0, SMILES CC(=O)CCSCCN=C(O)CCN=C(O)[C@H](O)C(C)(C)COP(=O)(O)OP(=O)(O)OC[C@H]1O[C@@H](N2C=NC3=C(N)N=CN=C32)[C@H](O)[C@@H]1OP(=O)(O)O
- 3-Hydroxybutyl-CoA (MNXM166183; sabiorkM:28947)
- NAD(+) (MNXM8; chebi:57540), C21H26N7O14P2, charge -1, SMILES NC(=O)C1=CC=C[N+]([C@@H]2O[C@H](COP(=O)([O-])OP(=O)([O-])OC[C@H]3O[C@@H](N4C=NC5=C4N=CN=C5N)[C@H](O)[C@@H]3O)[C@@H](O)[C@H]2O)=C1

The same reaction in each source database:
- SABIO-RK: NADH + H+ + S-(3-Oxobutyl)-CoA = NAD+ + 3-Hydroxybutyl-CoA

Names: 3-hydroxyacyl-CoA dehydrogenase
EC numbers: 1.1.1.35 (3-hydroxyacyl-CoA dehydrogenase)
Source identifiers: SABIO-RK 13536
MetaNetX MNXR132115
